Koduru2022 - Lactobacillus plantarum ATCC8014 (BioModels MODEL2210190006): genome-scale metabolic model of Lactiplantibacillus plantarum
Publication: PMID 36476869, PMID 36476869
GEM reconstruction for Lactobacillus plantarum ATCC8014

The model has 1188 reactions, 968 metabolites and 815 genes. Metabolites by compartment: cytoplasm 815, extracellular 153.

Subsystems (reactions, genes):
- Transport reactions: 176, 172
- Exchange: 147, 0
- Purine and pyrimidine metabolism: 126, 72
- Vitamin compounds metabolism: 109, 86
- Fatty acid biosynthesis: 69, 21
- Not in pathways: 68, 78
- Alternate carbon metabolism: 57, 64
- Phenylalanine, tyrosine and tryptophan biosynthesis: 34, 30
- Starch and sucrose metabolism: 31, 10
- Terpenoid compounds metabolism: 29, 17
- Cysteine and methionine metabolism: 29, 20
- Glycerophospholipid metabolism: 27, 34
- Aminoacyl-tRNA biosynthesis: 24, 28
- Glycolysis / Gluconeogenesis: 24, 27
- Pyruvate metabolism: 21, 29
- Peptidoglycan biosynthesis: 20, 17
- Lysine biosynthesis: 19, 17
- Alanine, aspartate and glutamate metabolism: 18, 22
- Butanoate metabolism: 15, 17
- Arginine and proline metabolism: 15, 11
- Glycine, serine and threonine metabolism: 14, 13
- Histidine metabolism: 13, 11
- Pentose phosphate pathway: 13, 17
- Heterolactic fermentation: 12, 19
- Valine, leucine and isoleucine degradation: 11, 8
- Other amino acid metabolism: 7, 6
- Polyketide sugar unit biosynthesis: 7, 7
- Propanoate metabolism: 7, 4
- Oxidative phosphorylation: 6, 17
- Lipoteichoic acid biosynthesis: 6, 15
- Citrate cycle: 6, 12
- Wall teichoic acid biosynthesis: 6, 15
- Valine, leucine and isoleucine biosynthesis: 5, 4
- Glutathione metabolism: 5, 7
- Molybdenum cofactor biosynthesis: 4, 7
- Benzoate degradation: 3, 2
- Biomass synthesis: 3, 0
- Arginine and Proline Metabolism: 1, 2
- Glycerophospholipid Metabolism: 1, 1

Biomass reaction biomass equation LPL specific: 1.4 capsular polysaccharide linkage unit, LPL specific + 0.000617 DNA, LPL specific + 0.00013 lipoteichoic acid (n=25, LPL specific) + 1e-05 moldybdopterin guanine dinucleotide + 0.00243 L. plantarum-specific protein composition for biomass version 6.0 + 0.002784 RNA, LPL specific + 0.01378 ribitol teichoic acid (n=25) with glucose substitutions + 27.2 ATP + 1e-05 Biotin + 1.8e-05 Cardiolipin (LPL specific) + 0.0002 Coenzyme A + 27.2 H2O + 0.000164 1-lysyl-phosphatidyl glycerol (LPL specific) + 0.0002 Nicotinamide adenine dinucleotide + 0.1462 peptido_LME + 0.000625 Phospatidylglycerol (LPL specific) + 1e-06 Pyridoxal 5-phosphate + 1e-05 5,6,7,8-Tetrahydrofolate + 1e-05 Thiamine diphosphate + 0.0002 Undecaprenyl diphosphate => 27.2 ADP + 27.2 H+ + 27.2 Phosphate

Biomass reaction protein synthesis_LPL belonging to biomass version 6.0: 0.125 L-Alanyl-tRNA(Ala) + 0.04 L-Arginyl-tRNA(Arg) + 0.06 L-Asparaginyl-tRNA(Asn) + 0.06 L-Aspartyl-tRNA(Asp) + 0.306 ATP + 0.011 L-Cysteinyl-tRNA(Cys) + 0.083 L-Glutaminyl-tRNA(Gln) + 0.023 L-Glutamyl-tRNA(Glu) + 0.084 Glycyl-tRNA(Gly) + 2 GTP + 2.306 H2O + 0.017 L-Histidyl-tRNA(His) + 0.043 L-Isoleucyl-tRNA(Ile) + 0.078 L-Leucyl-tRNA(Leu) + 0.066 L-Lysine-tRNA (Lys) + 0.022 L-Methionyl-tRNA (Met) + 0.034 L-Phenylalanyl-tRNA(Phe) + 0.04 L-Prolyl-tRNA(Pro) + 0.056 L-Seryl-tRNA(Ser) + 0.064 L-Threonyl-tRNA(Thr) + 0.006 L-Tryptophanyl-tRNA(Trp) + 0.028 L-Tyrosyl-tRNA(Tyr) + 0.06 L-Valyl-tRNA(Val) => 0.001 L. plantarum-specific protein composition for biomass version 6.0 + 0.306 ADP + 2 GDP + 2.306 H+ + 2.306 Phosphate + 0.125 tRNA(Ala) + 0.04 tRNA(Arg) + 0.06 tRNA(Asn) + 0.06 tRNA(Asp) + 0.011 tRNA(Cys) + 0.106 tRNA (Glu) + 0.084 tRNA(Gly) + 0.017 tRNA(His) + 0.043 tRNA(Ile) + 0.078 tRNA(Leu) + 0.066 tRNA(Lys) + 0.022 tRNA(Met) + 0.034 tRNA(Phe) + 0.04 tRNA(Pro) + 0.056 tRNA(Ser) + 0.064 tRNA(Thr) + 0.006 tRNA(Trp) + 0.028 tRNA(Tyr) + 0.06 tRNA(Val)